An enzyme

Reaction
- 5'-acylphosphoadenosine + H2O = AMP + a carboxylate

Reactions in KEGG
- 5'-Butyrylphosphoinosine + H2O <=> IMP + Butanoic acid (R01690)
- Acetyl adenylate + H2O <=> AMP + Acetate (R00322)
- 5'-Acylphosphoadenosine + H2O <=> AMP + Carboxylate (R00542)
- 5'-Benzoylphosphoadenosine + H2O <=> AMP + Benzoate (R01423)

Substrates
- 5'-acylphosphoadenosine; H2O

Products
- AMP; carboxylate

Pathways
- Purine metabolism (map00230)

The enzyme described above: 5'-acylphosphoadenosine hydrolase
EC 3.6.1.20
Class: Hydrolases > Acting on acid anhydrides > In phosphorus-containing anhydrides
Systematic name: 5'-acylphosphoadenosine acylhydrolase
Also called: 5-phosphoadenosine hydrolase

Comment
- Also acts on inosine and uridine compounds.

History
- EC 3.6.1.20 created 1972

References
- KELLERMAN GM. Isolation and characteristics of the enzyme acyl 5'-nucleotidase. Biochim Biophys Acta 33:101-5 (1959) PMID:13651188
